# 5-hydroxytryptamine receptor 7 (gene HTR7, UniProt P34969, HMDBP02268, locus 10q21-q24); also called 5-HT-7, 5-HT-X, 5-HT7, Serotonin receptor 7

Organism: Homo sapiens
Type: enzyme
Location: Cell membrane; Multi-pass membrane protein
General function: Involved in G-protein coupled receptor protein signaling pathway
Specific function: This is one of the several different receptors for 5- hydroxytryptamine (serotonin), a biogenic hormone that functions as a neurotransmitter, a hormone, and a mitogen. The activity of this receptor is mediated by G proteins that stimulate adenylate cyclase
Domains: 7tm_1 (PF00001)

## Associated metabolites
Serotonin; N-Desmethyleletriptan (PMID 17139284, 17016423); Ziprasidone (PMID 17242925, 10432496, 7583621); Methysergide (PMID 14501155); Cabergoline (PMID 18992242); Epinastine (PMID 10596692); Bromocriptine (PMID 18996971); Aripiprazole (PMID 17848919); Amisulpride (PMID 19337725)

## Pathways
Excitatory Neural Signalling Through 5-HTR 7 and Serotonin (SMP00311)

## Gene Ontology
Component: membrane part; cell part; intrinsic to membrane; integral to membrane
Process: signaling; signaling pathway; cell surface receptor linked signaling pathway; g-protein coupled receptor protein signaling pathway

## References
PMID 15489334, PMID 15164054, PMID 19054851, PMID 9084407, PMID 8226867, PMID 9154233